Signed pathway graph from Reactome. Organism: Homo sapiens.

BAK1 is released or formed from tBID bound to inactive BAK
Active oligomeric BAK is a complex of BAK1
tBID bound to inactive BAK is a complex of BAK1, BID
BID is released or formed from tBID bound to inactive BAK

Genes (2): BAK1, BID

Pathway: Activation and oligomerization of BAK protein